Organism: Homo sapiens

Receptors in cell-cell communication lists:
- CFTR (Cystic fibrosis transmembrane conductance regulator): listed by MetaLinksDB; metabolite activation; score 700

Ligand: (±)-2-Octanol